Relations of Homo sapiens D-galactopyranose in HumanCyc, through Pathway Commons
Pathway Commons derived these pairs by rule from the database's reactions. Any PMIDs belong to those reactions, and may not test the pair.

D-galactopyranose is produced from N-acyl-beta-D-galactosylsphingosine [PMID 7601472]; aldehydo-D-galactose; beta-D-galactoside; beta-melibiose.